A pathway in Rattus norvegicus.

Interactions:
- NP_001100087.2 (Rad52) is linked to Brca2
- Strand invasion -> RGD1306507_predicted (Fsbp)

Also drawn, without a connecting line: NP_001100291.1 (Atm); Rpa1; RAD51; Brca2; NP_001100087.2 (Rad52)

Genes and proteins (13): Pold3, Rad51, Brca2, Rpa1, Nbn, Rad52, Pold4, Atm, Fsbp, Mre11, Pold1, Pold2, Rad50

Pathway name: Homologous recombination
Rattus norvegicus pathway, WikiPathways WP1296
This pathway was inferred from Homo sapiens pathway WP186(r29610)] with a 84% conversion rate.
Classified as: homologous recombination pathway of double-strand break repair

Homologous recombination, also known as general recombination, is a type of genetic recombination in which nucleotide sequences are exchanged between two similar or identical strands of DNA.

Source: Wikipedia

Diagram labels: Damaged chromatid; Sister chromatid
References:
- Bruce Alberts et al. (2002) Molecular Biology of the Cell, 4th edition http://www.ncbi.nlm.nih.gov/bookshelf/br.fcgi?book=mboc4&part=A747#A845.